Organism: Debaryomyces hansenii (strain ATCC 36239 / CBS 767 / BCRC 21394 / JCM 1990 / NBRC 0083 / IGC 2968) (Yeast) (Torulaspora hansenii)

Sub-pathway: GMP from XMP (L-Gln route)
Step 1 of 1: GMP synthase [glutamine-hydrolyzing], gene GUA1 (DEHA2F11110g), UniProt Q6BLS3, EC 6.3.5.2
  XMP + L-glutamine + ATP + H2O = GMP + L-glutamate + AMP + diphosphate + 2 H(+) [RHEA:11680]
  Cofactors: Mg(2+)
  Location: Cytoplasm, cytosol
  Function: Catalyzes the conversion of xanthine monophosphate (XMP) to GMP in the presence of glutamine and ATP through an adenyl-XMP intermediate.
  Evidence for the pathway: by similarity

Pathway: GMP biosynthesis (purine metabolism) in Debaryomyces hansenii (strain ATCC 36239 / CBS 767 / BCRC 21394 / JCM 1990 / NBRC 0083 / IGC 2968) (Yeast) (Torulaspora hansenii).
